Organism: Homo sapiens
Source: Ramilowski location, location

Members (8):
DTL, EMD, FAM169A, LMNB1, LMNB2, NUP98, SENP2, TPR

Category: nucleoplasmic side